Organism: Escherichia coli K-12 MG1655
General function: transposition, DNA-mediated
Specific function: Involved in the transposition of the insertion sequence IS2.

Gene Ontology:
Function: DNA binding; transposase activity; transposition, DNA-mediated

Protein: Transposase InsC for insertion element IS2A (insC1, b0360, UniProt P0CF40)